Low Light/Darkness as Stressors of Multifactor-Induced Senescence in Rice Plants
Low Light/Darkness as Stressors of Multifactor-Induced Senescence in Rice Plants. Ahmed G. Gad, et al. Int J Mol Sci. 2021 Apr;22(8):3936. PMC8069932, F1

Proposed model for the multilayered regulation of dark-induced senescence (DIS) and possible signaling-mediated pathways: DIS could be redundancy-regulated within overlapped pathways, and differentially modulated within ABA pathways as follows: OsONAC096 positively regulates DIS by up-regulating the ABA signaling expression and thus initiates senescence-associated genes (SAGs); on the contrary, OsMYB102 negatively modulates DIS during its function; OsCYP707A6 disrupts ABA levels and downstream transcription factors (TFs) such as OsNAP and OsONAC096, or directly inhibits OsABF4, which directly targets SAGs and NYC1 (a). OsCKX11 activates irreversible cytokinin degradation. Mutation of OsCKX11 decreases ABA accumulation, probably by down-regulating the expression of OsNCED (ABA biosynthetic gene), and up-regulating the expression of OsABA8ox (ABA catabolic gene). Accumulated cytokinin and depressed ABA levels lead to the inhibition of chlorophyll degradation and maintenance of photosynthesis (b). Similarly, JA could modulate DIS and initiate the expression of OsERF101, which up-regulates the OsMYC2 expression and consequently initiates chlorophyll-degrading genes or is cross-talked with OsNAP, a key ABA pathway TF, and thus regulates the SAG expression. On the contrary, OsDOF24 negatively regulates DIS by inhibiting the expression of JA biosynthetic gene allene-oxide synthase1 (OsAOS1) and results in JA level disruption, which could be an inducer for some other TFs such as OsERF101 and OsMYC2 (c). The ethylene-signaling pathway may also mediate DIS regulation during the up-regulation of OsEIL2, which functions upstream of OsBURP14 and OsBURP16, the members of the β subunit of polygalacturonase subfamilies, and thus reduces the pectin content by enhancing polygalacturonase (PG) activity (d).
